Organism: Escherichia coli O8 (strain IAI1)

Sub-pathway: L-histidine from 5-phospho-alpha-D-ribose 1-diphosphate
Step 1 of 9: ATP phosphoribosyltransferase, gene hisG (ECIAI1_2089), UniProt B7M3Z8, EC 2.4.2.17
  1-(5-phospho-beta-D-ribosyl)-ATP + diphosphate = 5-phospho-alpha-D-ribose 1-diphosphate + ATP [RHEA:18473]
  Cofactors: Mg(2+)
  Regulation: Feedback inhibited by histidine.
  Location: Cytoplasm
  Function: Catalyzes the condensation of ATP and 5-phosphoribose 1-diphosphate to form N'-(5'-phosphoribosyl)-ATP (PR-ATP). Has a crucial role in the pathway because the rate of histidine biosynthesis seems to be controlled primarily by regulation of HisG enzymatic activity.
  Evidence for the pathway: by sequence model
Step 4 of 9: 1-(5-phosphoribosyl)-5-[(5-phosphoribosylamino)methylideneamino] imidazole-4-carboxamide isomerase, gene hisA (ECIAI1_2094), UniProt B7M403, EC 5.3.1.16
  1-(5-phospho-beta-D-ribosyl)-5-[(5-phospho-beta-D-ribosylamino)methylideneamino]imidazole-4-carboxamide = 5-[(5-phospho-1-deoxy-D-ribulos-1-ylimino)methylamino]-1-(5-phospho-beta-D-ribosyl)imidazole-4-carboxamide [RHEA:15469]
  Location: Cytoplasm
  Evidence for the pathway: by sequence model
Step 5 of 9: Imidazole glycerol phosphate synthase subunit HisF, gene hisF (ECIAI1_2095), UniProt B7M404, EC 4.3.2.10
  5-[(5-phospho-1-deoxy-D-ribulos-1-ylimino)methylamino]-1-(5-phospho-beta-D-ribosyl)imidazole-4-carboxamide + L-glutamine = D-erythro-1-(imidazol-4-yl)glycerol 3-phosphate + 5-amino-1-(5-phospho-beta-D-ribosyl)imidazole-4-carboxamide + L-glutamate + H(+) [RHEA:24793]
  Location: Cytoplasm
  Evidence for the pathway: by sequence model
Step 7 of 9: Histidinol-phosphate aminotransferase, gene hisC (ECIAI1_2091), UniProt B7M400, EC 2.6.1.9
  L-histidinol phosphate + 2-oxoglutarate = 3-(imidazol-4-yl)-2-oxopropyl phosphate + L-glutamate [RHEA:23744]
  Cofactors: pyridoxal 5'-phosphate
  Evidence for the pathway: by sequence model

Pathway: L-histidine biosynthesis (amino-acid biosynthesis) in Escherichia coli O8 (strain IAI1).
